MNXR204465: reaction in the MetaNetX namespace

Reaction: Cobyrinate (MNXM1582164) = cobalt-precorrin 8 (MNXM1582182)
Mass and charge balanced.
Compounds:
- Cobyrinate (MNXM1582164; vmhM:cobya), C45H59CoN4O14, charge 1, SMILES CC1=C2N=C(C=C3N=C(C(C)=C4[N-][C@@](C)([C@@H]5N=C1[C@](C)(CCC(=O)O)[C@H]5CC(=O)O)[C@@](C)(CC(=O)O)[C@@H]4CCC(=O)O)[C@@](C)(CC(=O)O)[C@@H]3CCC(=O)O)C(C)(C)[C@@H]2CCC(=O)O.[Co+2]
- cobalt-precorrin 8 (MNXM1582182; vmhM:copre8), C45H59CoN4O14, charge 1, SMILES CC1=C2[N-][C@@](C)([C@@H]3N=C(C(C)C4=N[C@@](C)(CC5=C(CCC(=O)O)[C@](C)(CC(=O)O)C1=N5)C(C)=C4CCC(=O)O)[C@](C)(CCC(=O)O)[C@H]3CC(=O)O)[C@@](C)(CC(=O)O)[C@@H]2CCC(=O)O.[Co+2]

The same reaction in each source database:
- VMH CPC8MM: cobalt-precorrin 8 => Cobyrinate
